MNXR190567: Betaine lipid synthase (3-amino-3-carboxypropyltransferase) (18:1(9Z)/18:1(11Z))

Reaction: S-methyl-5'-thioadenosine (MNXM1101977) + Diacylglycerolhomoserine (18:1(9Z)/18:1(11Z)) (MNXM148221) = S-adenosyl-L-methionine (MNXM1363767) + 1,2-Diacyl-sn-glycerol (1-(9Z)-octadecenoyl,2-(11Z)-octadecenoyl, 18:1(9Z)/18:1(11Z)) (MNXM145573)
Not balanced or not checked.
Compounds:
- S-methyl-5'-thioadenosine (MNXM1101977; chebi:17509), C11H15N5O3S, charge 0, SMILES CSC[C@H]1O[C@@H](N2C=NC3=C2N=CN=C3N)[C@H](O)[C@@H]1O
- Diacylglycerolhomoserine (18:1(9Z)/18:1(11Z)) (MNXM148221; biggM:dghs1819Z18111Z)
- S-adenosyl-L-methionine (MNXM1363767; chebi:59789), C15H23N6O5S, charge 1, SMILES C[S+](CC[C@H]([NH3+])C(=O)[O-])C[C@H]1O[C@@H](N2C=NC3=C2N=CN=C3N)[C@H](O)[C@@H]1O
- 1,2-Diacyl-sn-glycerol (1-(9Z)-octadecenoyl,2-(11Z)-octadecenoyl, 18:1(9Z)/18:1(11Z)) (MNXM145573; biggM:12dgr1819Z18111Z)

The same reaction in each source database:
- BiGG ACPT1819Z18111Z (Betaine lipid synthase (3-amino-3-carboxypropyltransferase) (18:1(9Z)/18:1(11Z))): 5-Methylthioadenosine + H+ + Diacylglycerolhomoserine (18:1(9Z)/18:1(11Z)) = S-Adenosyl-L-methionine + 1,2-Diacyl-sn-glycerol (1-(9Z)-octadecenoyl,2-(11Z)-octadecenoyl, 18:1(9Z)/18:1(11Z))
- ModelSEED rxn34845 (betaine lipid synthase (3-amino-3-carboxypropyltransferase) (18:1(9Z)/18:1(11Z)); R_ACPT1819Z18111Z): S-Adenosyl-L-methionine + 1,2-Diacyl-sn-glycerol (1-(9Z)-octadecenoyl,2-(11Z)-octadecenoyl, 18:1(9Z)/18:1(11Z)) = H+ + 5-Methylthioadenosine + diacylglycerolhomoserine (18:1(9Z)/18:1(11Z))
